Target: MGAT2
Organism: Homo sapiens
Identifier: Q10469
Protein name: Alpha-1,6-mannosyl-glycoprotein 2-beta-N-acetylglucosaminyltransferase

Regulation collected from pathway and interaction resources:
- NR1I2 (Nuclear receptor subfamily 1 group I member 2) induces transcription of MGAT2 [HTRI, HTRIdb, DoRothEA confidence D; PMID 19129222]

Intercellular roles and location: intracellular, transmembrane